RHEA:82359: biliverdin IXalpha(in) + ATP + H2O = biliverdin IXalpha(out) + ADP + phosphate + H(+)

Left side:
- biliverdin IXalpha [biliverdin(2−)] (inside): CHEBI:57991; formula C33H32N4O6, charge -2; SMILES C=CC1=C(C)/C(=C/C2=N/C(=C\c3[nH]c(/C=C4\NC(=O)C(C)=C4C=C)c(C)c3CCC(=O)[O-])C(CCC(=O)[O-])=C2C)NC1=O
- ATP [ATP(4−)]: CHEBI:30616; formula C10H12N5O13P3, charge -4; SMILES Nc1ncnc2c1ncn2[C@@H]1O[C@H](COP(=O)([O-])OP(=O)([O-])OP(=O)([O-])[O-])[C@@H](O)[C@H]1O
- H2O [water]: CHEBI:15377; formula H2O, charge 0; SMILES O
Right side:
- biliverdin IXalpha [biliverdin(2−)] (outside): CHEBI:57991; formula C33H32N4O6, charge -2; SMILES C=CC1=C(C)/C(=C/C2=N/C(=C\c3[nH]c(/C=C4\NC(=O)C(C)=C4C=C)c(C)c3CCC(=O)[O-])C(CCC(=O)[O-])=C2C)NC1=O
- ADP [ADP(3−)]: CHEBI:456216; formula C10H12N5O10P2, charge -3; SMILES Nc1ncnc2c1ncn2[C@@H]1O[C@H](COP(=O)([O-])OP(=O)([O-])[O-])[C@@H](O)[C@H]1O
- phosphate [hydrogenphosphate]: CHEBI:43474; formula HO4P, charge -2; SMILES O=P([O-])([O-])O
- H(+) [hydron]: CHEBI:15378; formula H, charge 1; SMILES [H+]
Reaction SMILES (left to right): C=CC1=C(C)/C(=C/C2=N/C(=C\C3=C(CCC(=O)[O-])C(C)=C(/C=C4\NC(=O)C(C)=C4C=C)N3)C(CCC(=O)[O-])=C2C)NC1=O.NC1=NC=NC2=C1N=CN2[C@@H]1O[C@H](COP(=O)([O-])OP(=O)([O-])OP(=O)([O-])[O-])[C@@H](O)[C@H]1O.[H]O[H]>>C=CC1=C(C)/C(=C/C2=N/C(=C\C3=C(CCC(=O)[O-])C(C)=C(/C=C4\NC(=O)C(C)=C4C=C)N3)C(CCC(=O)[O-])=C2C)NC1=O.NC1=NC=NC2=C1N=CN2[C@@H]1O[C@H](COP(=O)([O-])OP(=O)([O-])[O-])[C@@H](O)[C@H]1O.O=P([O-])([O-])O.[H+]
Status: approved, transport across a membrane, chemically balanced.

Enzymes curated in Swiss-Prot (2 proteins, 2 organisms):
- Homo sapiens (Human): ABCB10, ATP-binding cassette sub-family B member 10, mitochondrial (Q9NRK6; physiological direction left-to-right; experimental; PMID:34011630, PMID:37041204)
- Mus musculus (Mouse): Abcb10, ATP-binding cassette sub-family B member 10, mitochondrial (Q9JI39; physiological direction left-to-right; by similarity)

Literature: PMID:34011630
